MNXR152450: (3S)-3-hydroxyacyl-CoA hydro-lyase

Reaction: (3S)-3-hydroxyadipyl-CoA = (E)-2,3-didehydroadipoyl-CoA + H2O
Mass and charge balanced.
Compounds:
- (3S)-3-hydroxyadipyl-CoA (MNXM1363951; chebi:132183), C27H39N7O20P3S, charge -5, SMILES CC(C)(COP(=O)([O-])OP(=O)([O-])OC[C@H]1O[C@@H](N2C=NC3=C2N=CN=C3N)[C@H](O)[C@@H]1OP(=O)([O-])[O-])[C@@H](O)C(=O)NCCC(=O)NCCSC(=O)C[C@@H](O)CCC(=O)[O-]
- (E)-2,3-didehydroadipoyl-CoA (MNXM739674; chebi:195329), C27H37N7O19P3S, charge -5, SMILES CC(C)(COP(=O)([O-])OP(=O)([O-])OC[C@H]1O[C@@H](N2C=NC3=C2N=CN=C3N)[C@H](O)[C@@H]1OP(=O)([O-])[O-])[C@@H](O)C(=O)NCCC(=O)NCCSC(=O)/C=C/CCC(=O)[O-]
- H2O (WATER; mnx:WATER), H2O, charge 0, SMILES [H]O[H]
EC numbers: 4.2.1.17 (enoyl-CoA hydratase)

The same reaction in each source database:
- KEGG R06942 ((3S)-3-hydroxyacyl-CoA hydro-lyase): 5-Carboxy-2-pentenoyl-CoA + H2O <=> (3S)-3-Hydroxyadipyl-CoA
- MetaCyc RXN-2425: (3S)-hydroxyadipyl-CoA <=> (2E)-5-carboxy-2-pentenoyl-CoA + H2O
- Rhea 76647: (3S)-3-hydroxyadipyl-CoA = (E)-2,3-didehydroadipoyl-CoA + H2O
- ModelSEED rxn23789 (RXN-2425.c): H2O + trans-2,3-dehydroadipyl-coA = (3S)-3-Hydroxyadipyl-CoA
